Organism: Burkholderia pseudomallei (strain 668)

Sub-pathway: N-formimidoyl-L-glutamate from L-histidine
Step 1 of 3: Histidine ammonia-lyase, gene hutH (BURPS668_2667), UniProt A3NBH0, EC 4.3.1.3
  L-histidine = trans-urocanate + NH4(+) [RHEA:21232]
  Location: Cytoplasm
  Evidence for the pathway: by sequence model
Step 3 of 3: Imidazolonepropionase, gene hutI (BURPS668_2663), UniProt A3NBG6, EC 3.5.2.7
  4-imidazolone-5-propanoate + H2O = N-formimidoyl-L-glutamate [RHEA:23660]
  Cofactors: Zn(2+), Fe(3+)
  Location: Cytoplasm
  Function: Catalyzes the hydrolytic cleavage of the carbon-nitrogen bond in imidazolone-5-propanoate to yield N-formimidoyl-L-glutamate. It is the third step in the universal histidine degradation pathway.
  Evidence for the pathway: by sequence model

Pathway: L-histidine degradation into L-glutamate (amino-acid degradation) in Burkholderia pseudomallei (strain 668).
